microRNA: ath-miR863-3p
Species: Arabidopsis thaliana
Database: miRTarBase

Repressed targets (1):
- AT4G13495, ncRNA: Degradome (Functional MTI (Weak)), PMID 18472421
